Possible Homo sapiens genes, matched automatically to the figure's text: TNF, BAX, NONO

Caption: Mechanisms underlying bitter taste receptor activity. Anti‑inflammatory and immunomodulatory effects mediated by bitter taste receptor (TAS2R) activation are triggered by bitter medicinal compounds. Bitter constituents activate bitter TAS2Rs, initiating a signalling cascade involving Gα‑gustducin, PLCβ2 and IP3‑mediated Ca2⁺ release. The resulting increase in intracellular Ca2⁺ activates calmodulin‑dependent pathways, enhancing nitric oxide (NO) production and modulating NF‑κB/iNOS signalling. These responses collectively suppress proinflammatory cytokine expression and inhibit M1‑like macrophage polarisation. Concurrently, elevated Ca2⁺ and NO levels promote apoptosis of overactivated immune cells via mitochondrial pathway regulation
Paper: Properties of Approved Antitumour Chinese Herbal Medicines: Integrating Evidence and Tradition. Linlin Qi, et al. Drug Des Devel Ther. 2026;20(NA). PMC13012539, F2
Pathway figure: Mechanisms underlying bitter taste receptor activity
